Reaction: Thymine + 2-Deoxy-D-ribosyl-base = thymidine + nucleobase
Not balanced or not checked.
Compounds:
- Thymine (MNXM1369303; seedM:cpd00151), C5H6N2O2, charge 0, SMILES CC1C=NC(=O)NC1=O
- 2-Deoxy-D-ribosyl-base (MNXM734514; seedM:cpd02055)
- thymidine (MNXM420; chebi:17748), C10H14N2O5, charge 0, SMILES CC1=CN([C@H]2C[C@H](O)[C@@H](CO)O2)C(=O)NC1=O
- nucleobase (MNXM65016; chebi:18282)

The same reaction in each source database:
- ModelSEED: Thymidine + Base = Thymine + 2-Deoxy-D-ribosyl-base

Names: Nucleoside:purine(pyrimidine) deoxy-D-ribosyltransferase; R02806; nucleoside deoxyribosyltransferase
EC numbers: 2.4.2.6 (nucleoside deoxyribosyltransferase)
Source identifiers: ModelSEED rxn06247
MetaNetX MNXR147838
